Notch1
Organism: Mus musculus
Protein name: Neurogenic locus notch homolog protein 1

Receptors in cell-cell communication lists:
- Dlk2 (Protein delta homolog 2): listed by Baccin 2020, OmniPath ligrecextra; most lists have ligand and receptor the other way round; membrane ligand; curators' verdict: not expressed
- Jag1 (Protein jagged-1): listed by Baccin 2020, OmniPath ligrecextra; most lists have ligand and receptor the other way round; membrane ligand; curators' verdict: correct; PMID 23086448, 22390640, 11006133, 16713569, 18495817, 18660822, 7697721, 17537801, 21820430
- Jag2 (Protein jagged-2): listed by Baccin 2020, OmniPath ligrecextra; most lists have ligand and receptor the other way round; membrane ligand; curators' verdict: not expressed; PMID 16713569, 11006133, 15358736
- Adam17 (Disintegrin and metalloproteinase domain-containing protein 17): listed by Baccin 2020; most lists have ligand and receptor the other way round; membrane ligand; curators' verdict: correct; PMID 29966664
- Dll1 (Delta-like protein 1): listed by Baccin 2020; most lists have ligand and receptor the other way round; membrane ligand; curators' verdict: correct; PMID 11006133
- Dll4 (Delta-like protein 4): listed by Baccin 2020; most lists have ligand and receptor the other way round; membrane ligand; curators' verdict: correct; PMID 25766473